MNXR178061: 15,16-dihydrobiliverdin:ferredoxin oxidoreductase

Reaction: 15,16-dihydrobiliverdin + MONOMER-11892 = biliverdin IXalpha + Reduced-ferredoxins
Not balanced or not checked.
Compounds:
- 15,16-dihydrobiliverdin (MNXM3138; chebi:57899), C33H34N4O6, charge -2, SMILES C=CC1=C(C)[C@@H](CC2=N/C(=C\C3=C(CCC(=O)[O-])C(C)=C(/C=C4\NC(=O)C(C)=C4C=C)N3)C(CCC(=O)[O-])=C2C)NC1=O
- MONOMER-11892 (MNXM570831; seedM:cpd29337)
- biliverdin IXalpha (MNXM416; chebi:57991), C33H32N4O6, charge -2, SMILES C=CC1=C(C)/C(=C/C2=N/C(=C\C3=C(CCC(=O)[O-])C(C)=C(/C=C4\NC(=O)C(C)=C4C=C)N3)C(CCC(=O)[O-])=C2C)NC1=O
- Reduced-ferredoxins (MNXM681091; seedM:cpd28082), Fe2S2*8, charge 5, SMILES [*][*][Fe+2]1([*][*])S[Fe+3]([*][*])([*][*])S1
EC numbers: 1.3.7.2 (15,16-dihydrobiliverdin:ferredoxin oxidoreductase)

The same reaction in each source database:
- ModelSEED rxn27485 (15,16-dihydrobiliverdin:ferredoxin oxidoreductase; 1.3.7.2-RXN.d): 15,16-Dihydrobiliverdin + MONOMER-11892 = Biliverdin + Reduced-ferredoxins
